sLc4Cer (cpd37263) in ModelSEED biochemistry

formula C56H95N3O31R, charge -1; SMILES *C(=O)N[C@@H](CO[C@@H]1O[C@H](CO)[C@@H](O[C@@H]2O[C@H](CO)[C@H](O)[C@H](O[C@@H]3O[C@H](CO)[C@@H](O)[C@H](O[C@@H]4O[C@H](CO)[C@H](O)[C@H](O[C@]5(C(=O)[O-])C[C@H](O)[C@@H](NC(C)=O)[C@H]([C@H](O)[C@H](O)CO)O5)[C@H]4O)[C@H]3NC(C)=O)[C@H]2O)[C@H](O)[C@H]1O)[C@H](O)/C=C/CCCCCCCCCCCCC

Synonyms: IV3NeuAcLc4Cer; N-acetyl-alpha-neuraminosyl-(2->3)-beta-D-galactosyl-(1->3)-N-acetyl-beta-D-glucosaminyl-(1->3)-beta-D-galactosyl-(1->4)-beta-D-glucosyl-(1<->1')-N-acyl-sphing-4-enine; a ganglioside 3'-isoLM1; alpha-Neup5Ac-(2->3)-beta-D-Galp-(1->3)-beta-D-GlcpNAc-(1->3)-beta-D-Galp-(1->4)-beta-D-Glcp-(1<->1')-Cer(1-); an alpha-neuraminyl-(2,3)-beta-D-galactosyl-(1,3)-N-acetyl-beta-D-glucosaminyl-(1,3)-beta-D-galactosyl-(1,4)-beta-D-glucosyl-(1<->1)-ceramide; an alpha-neuraminyl-(2->3)-beta-D-galactosyl-(1->3)-N-acetyl-beta-D-glucosaminyl-(1->3)-beta-D-galactosyl-(1->4)-beta-D-glucosyl-(1<->1)ceramide; sialyl Lc4Cer(1-)

MetaCyc sLc4Cer; ChEBI 88073

Formed in:
- CMP-N-acetylneuraminate + Lc4Cer <=> CMP + H+ + sLc4Cer (rxn40733, EC 2.4.99.9)
Consumed in:
- CMP-N-acetylneuraminate + sLc4Cer <=> CMP + H+ + 36-isoLD1 (rxn45399)
- GDP-beta-L-fucose + sLc4Cer <=> GDP + H+ + N-acetyl-alpha-neuraminosyl-(2->3)-beta-D-galactosyl-(1->3)-alpha-L-fucosyl-(1->4)-[N-acetyl-beta-D-glucosaminyl-(1->3)]-beta-D-galactosyl-(1->4)-beta-D-glucosyl-(1<->1')-N-acyl-sphing-4-enine (rxn52526)